Organism: Saccharophagus degradans (strain 2-40 / ATCC 43961 / DSM 17024)

Sub-pathway: D-xylulose 5-phosphate from L-arabinose (bacterial route)
Step 1 of 3: L-arabinose isomerase, gene araA (Sde_0774), UniProt Q21MP3, EC 5.3.1.4
  beta-L-arabinopyranose = L-ribulose [RHEA:14821]
  Cofactors: Mn(2+)
  Function: Catalyzes the conversion of L-arabinose to L-ribulose.
  Evidence for the pathway: by sequence model

Pathway: L-arabinose degradation via L-ribulose (carbohydrate degradation) in Saccharophagus degradans (strain 2-40 / ATCC 43961 / DSM 17024).
